pek (ZFIN:ZDB-GENE-070117-2252)
Organism: Danio rerio
Type: Gene Ontology causal activity model

Annotated activities:
- ZDB-GENE-070117-2252 acts causally upstream of or within chondrocyte differentiation [PMID 9007254]
- ZDB-GENE-070117-2252 acts causally upstream of or within pectoral fin development [PMID 9007245]